plasmalogen biosynthesis I (aerobic)

Organisms with evidence: Saccharomyces cerevisiae, Tetrahymena thermophila SB210, Homo sapiens, Bombyx mori, Simmondsia chinensis, Arabidopsis thaliana, Brassica napus, Medicago truncatula, Treponema denticola, Streptococcus pneumoniae, Glycine max, Lathyrus oleraceus
Source: MetaCyc
The source copy stores no step order; order and directions below are inferred from shared metabolites.

Steps:
1. a long-chain fatty acyl-CoA + glycerone phosphate => a 1-long-chain acyl-glycerone 3-phosphate + coenzyme A (EC 2.3.1.42; 2.3.1.42-RXN)
   enzyme: dihydroxyacetone phosphate acyltransferase [Saccharomyces cerevisiae], encoded by GPT2 (YKR067W), SCT1 (YBL011W)
   enzyme: glycerone phosphate acyltransferase [Tetrahymena thermophila SB210], encoded by TTHERM_00221020 (I7LW01); located in peroxisome
   enzyme: glycerone-phosphate O-acyltransferase [Homo sapiens], encoded by GNPAT (O15228); located in membrane, peroxisome
2. a long-chain fatty acyl-CoA + 2 NADPH + 2 H+ => a long-chain fatty alcohol + coenzyme A + 2 NADP+ (EC 1.2.1.84; RXN-9344)
   enzyme: fatty acyl reductase [Tetrahymena thermophila SB210], encoded by TTHERM_00221020 (I7LW01); located in peroxisome
   enzyme: alcohol-forming fatty acyl-CoA reductase [Bombyx mori], encoded by FAR (Q7YTA9)
   enzyme: long-chain acyl-CoA reductase [Homo sapiens], encoded by FAR1 (UNQ2423/PRO4981); located in peroxisomal membrane
   enzyme: alcohol-forming fatty acyl-CoA reductase [Simmondsia chinensis], encoded by FAR (Q9XGY7)
   enzyme: alcohol-forming fatty acyl-CoA reductase [Arabidopsis thaliana], encoded by FAR2 (At3g11980)
3. a 1-long-chain acyl-glycerone 3-phosphate + a long-chain fatty alcohol => a 1-alkyl-glycerone 3-phosphate + a long-chain fatty acid + H+ (EC 2.5.1.26; ALKYLGLYCERONE-PHOSPHATE-SYNTHASE-RXN)
   enzyme: alkylglycerone-phosphate synthase [Homo sapiens], encoded by AGPS (AAG5); cofactors: FAD; located in peroxisome
   follows step 1
4. a 1-alkyl-glycerone 3-phosphate + NADPH + H+ => a 1-alkyl-sn-glycerol 3-phosphate + NADP+ (EC 1.1.1.101; RXN-17728)
   enzyme: 1-alkyl-glycerone 3-phosphate reductase, gene not recorded (protein acyl/alkyl-dihydroxyacetone phosphate reductase)
5. an acyl-CoA + a 1-alkyl-sn-glycerol 3-phosphate => a 2-acyl-1-alkyl-sn-glycerol 3-phosphate + coenzyme A (EC 2.3.1.51; RXN-17729)
   enzyme: 1-alkyl-sn-glycero-3-phosphate acyltransferase [Homo sapiens], encoded by AGPAT1 (Q99943); located in endoplasmic reticulum membrane
6. a 2-acyl-1-alkyl-sn-glycerol 3-phosphate + H2O => a 2-acyl-1-alkyl-sn-glycerol + phosphate (EC 3.1.3.4; RXN-17730)
   enzyme: 2-acyl-1-alkyl-sn-glycerol 3-phosphate phosphohydrolase, gene not recorded
7. H+ + L-serine => ethanolamine + CO2 (EC 4.1.1.-; RXN-5641)
   enzyme: serine decarboxylase, gene not recorded (protein serine decarboxylase subunit)
   enzyme: serine decarboxylase [Brassica napus], encoded by BnSDC
   enzyme: serine decarboxylase [Arabidopsis thaliana], encoded by AtSDC
8. ethanolamine + ATP => H+ + O-phosphoethanolamine + ADP (EC 2.7.1.82; ETHANOLAMINE-KINASE-RXN)
   enzyme: ethanolamine kinase, gene not recorded; inhibited by N-ethylmaleimide, EDTA, iodoacetamide
   enzyme: ethanolamine kinase, gene not recorded
   enzyme: ethanolamine kinase [Homo sapiens], encoded by ETNK1 (Q9HBU6); located in cytoplasm
   enzyme: ethanolamine kinase, gene not recorded; activated by EGTA; inhibited by Ca2+, o-phenanthroline
   enzyme: ethanolamine kinase [Medicago truncatula], encoded by TC96379
9. H+ + O-phosphoethanolamine + CTP => CDP-ethanolamine + diphosphate (EC 2.7.7.14; 2.7.7.14-RXN)
   enzyme: CTP:ethanolaminephosphate cytidylyltransferase, gene not recorded (protein CDP-ethanolamine synthase); cofactors: Mg2+
   enzyme: ethanolamine-phosphate cytidylyltransferase [Arabidopsis thaliana], encoded by AT2G38670 (At2g38670)
   enzyme: ethanolamine-phosphate cytidylyltransferase [Homo sapiens], encoded by PCYT2 (Q99447); cofactors: Mg2+
   follows step 12
10. a 2-acyl-1-alkyl-sn-glycerol + CDP-ethanolamine => a plasmanylethalomine + CMP + H+ (EC 2.7.8.1; RXN-17731)
   enzyme: 2-acyl-1-alkyl-sn-glycerol ethanolaminephosphotransferase [Homo sapiens], encoded by CEPT1 (PRO1101); located in endoplasmic reticulum membrane
   enzyme: 2-acyl-1-alkyl-sn-glycerol ethanolaminephosphotransferase [Homo sapiens], encoded by EPT1 (Q9C0D9)
   follows step 6
11. a plasmanylethalomine + 2 ferrocytochrome b5 + oxygen + 2 H+ => a plasmenylethanolamine + 2 ferricytochrome b5 + 2 H2O (EC 1.14.19.77; RXN-17732)
   enzyme: 2-acyl-1-alkyl-sn-glycero-3-phosphoethanolamine desaturase [Homo sapiens], encoded by TMEM189 (A5PLL7); located in endoplasmic reticulum membrane, endoplasmic reticulum, cytoplasm
12. a plasmenylethanolamine + H2O => a 2-acyl-1-Z-alk-1-enyl-sn-glycerol + O-phosphoethanolamine + H+ (EC 3.1.4.3; RXN-17734)
   enzyme: plasmenylethanolamine phosphohydrolase, gene not recorded (protein phosphatidylcholine-specific phospholipase C)
13. choline + ATP => H+ + phosphocholine + ADP (EC 2.7.1.32; CHOLINE-KINASE-RXN)
   enzyme: choline kinase [Treponema denticola], encoded by licCA (Q7WYX5)
   enzyme: choline kinase [Homo sapiens], encoded by CHKA (P35790); cofactors: Mg2+; inhibited by hemicholinium-3
   enzyme: choline kinase [Saccharomyces cerevisiae], encoded by CKI1 (YLR133W); cofactors: Mg2+; inhibited by Hg2+, ADP, Cu2+
   enzyme: choline kinase, gene not recorded
   enzyme: choline kinase, gene not recorded; inhibited by N-dimethylethanolamine (competitive)
   enzyme: choline kinase [Streptococcus pneumoniae], encoded by licA (Q8DPI4); cofactors: Mg2+; located in cytosol
   enzyme: choline kinase [Glycine max], encoded by GmCK1, GmCK2
14. CTP + phosphocholine + H+ => CDP-choline + diphosphate (EC 2.7.7.15; 2.7.7.15-RXN)
   enzyme: choline-phosphate cytidylyltransferase [Homo sapiens], encoded by PCYT1A (P49585); located in membrane
   enzyme: choline-phosphate cytidylyltransferase [Saccharomyces cerevisiae], encoded by PCT1 (YGR202C)
   enzyme: choline-phosphate cytidylyltransferase [Streptococcus pneumoniae], encoded by licC (spr1145); cofactors: Mg2+; inhibited by Ca2+; located in cytosol
   enzyme: cholinephosphate cytidylyltransferase, gene not recorded (protein cholinephosphate cytidylyltransferase subunit)
   enzyme: cholinephosphate cytidylyltransferase, gene not recorded; activated by (indol-3-yl)acetate
   enzyme: CTP:phosphocholine cytidylyltransferase [Treponema denticola], encoded by licCA (Q7WYX5)
   enzyme: cholinephosphate cytidylyltransferase [Pisum sativum], encoded by PCT2
15. a 2-acyl-1-Z-alk-1-enyl-sn-glycerol + CDP-choline => a plasmenylcholine + CMP + H+ (EC 2.7.8.22; 2.7.8.22-RXN)
   enzyme: 2-acyl-1-Z-alk-1-enyl-sn-glycerol cholinephosphotransferase [Homo sapiens], encoded by CEPT1 (PRO1101); located in endoplasmic reticulum membrane
   follows step 12
16. a 2-acyl-1-alkyl-sn-glycerol + CDP-choline => a plasmanylcholine + CMP + H+ (EC 2.7.8.2; RXN-17733)
   enzyme: 2-acyl-1-alkyl-sn-glycerol cholinephosphotransferase [Homo sapiens], encoded by CEPT1 (PRO1101); located in endoplasmic reticulum membrane
   follows step 14, 6

Genes (28): GPT2, TTHERM_00221020, GNPAT, SCT1, FAR, FAR1, FAR2, AGPS, AGPAT1, BnSDC, AtSDC, ETNK1, TC96379, AT2G38670, PCYT2, CEPT1, EPT1, TMEM189, licCA, CHKA, CKI1, licA, GmCK1, GmCK2, PCYT1A, PCT1, licC, PCT2

Identifier: PWY-7782
Pathway class: Plasmalogen Biosynthesis
Expected taxonomic range: Metazoa
Key reactions: alkylglycerone-phosphate synthase
